Relations of Homo sapiens maltose in Recon X, through Pathway Commons
These relations were computed from reaction records, so a cited paper may support only one of the underlying steps.

maltose is produced from alpha-maltotriose [PMID 3049072, 3143729, 3897250, 12370436, 12547908].
maltose is used to produce D-glucopyranose [PMID 3049072, 3143729, 7018580, 12370436].